One subsystem of Curated model of A. baumannii AYE (BioModels MODEL2406250007), a genome-scale metabolic model of Acinetobacter baumannii AYE: 5 reactions and 4 genes.

reaction | equation | compartment | EC | gene rule | PMID
OGDE1 | 2 Oxoadipate + Lipoamide -> S-Glutaryldihydrolipoamide + CO2 | cytosol | - | ABAYE_RS04435 | -
Glutaryl CoAdihydrolipoamide S succinyltransferase | S-Glutaryldihydrolipoamide + CoA <-> Dihydrolipoamide + Glutaryl-CoA mitochondria | cytosol | 2.3.1.61 | ABAYE_RS04440 | -
GCDH | Glutaryl-CoA mitochondria <-> Crotonoyl-CoA + CO2 | cytosol | - | ABAYE_RS15425 | -
ALDH_1 | H2O + (S)-Methylmalonate semialdehyde + NAD+ <-> 2 H+ + Methylmalonate + NADH | cytosol | - | - | -
ABSD | L-Lysine + NADPH + O2 <-> NADP+ + Nhlys | cytosol | - | ABAYE_RS05910 | -

Subsystem: Lysine degradation